Source: MetaCyc pathway diagram

Processes:
1. D-proline betaine <=> L-proline betaine
   catalysed by: HpbD
2. L-proline betaine + H+ + NAD(P)H + O2 => N-methyl-L-proline + NAD(P)+ + H2O + formaldehyde
   catalysed by: stachydrine N-demethylase (stachydrine N-demethylase oxygenase subunit, Stc3, Stc4)
3. H2O + O2 + N-methyl-L-proline => pro + hydrogen peroxide + formaldehyde
   catalysed by: StcD; HpbA

This is the pathway proline betaine degradation I

Identifier: P561-PWY
